YNCM0019W (SGD:S000006568)
Organism: Saccharomyces cerevisiae S288C
Type: Gene Ontology causal activity model

Annotated activities:
- YNCM0019W acts in translational elongation [PMID 9023104]
- YNCM0019W has ribosome binding [PMID 10024171]
- YNCM0019W has triplet codon-amino acid adaptor activity [PMID 9023104]
Other statements:
- YNCM0019W (located in cytosol) [PMID 9023104]